AP-1 transcription factor network
Source: NCI Pathway Interaction Database, through Pathway Commons. Organism: Homo sapiens.
These relations were computed from reaction records, so a cited paper may support only one of the underlying steps.

Network:
cortisol affects FOS, JUN, TRIP6; MMP1 [PMID 2169351, 2169352, 2169353, 15489293, 18535250, 34480604]; NR3C1 [PMID 12871829, 15362971, 15780662, 15855228, 15961419, 16054388 and 19 more]; NTS [PMID 7476995]; PLAU [PMID 9671463, 18535250].
ATF3 controls expression of IFNG [PMID 20304822].
BAG1 controls expression of BCL2L11 [PMID 20516211].
COPS5 controls expression of MMP1 [PMID 8837781].
CREB1 controls expression of DUSP1 [PMID 19585511].
CRTC1 controls expression of MMP1 [PMID 19164581].
EP300 controls expression of DMP1 [PMID 15308641]; MMP1 [PMID 8366145, 8754832, 12052899].
ETS1 controls expression of IL5 [PMID 7648395, 16373364]; MMP1 [PMID 8754832, 16569638].
FOS controls expression of ACTA1 [PMID 1460048]; AGT [PMID 17214612, 19211927]; BCL2L11 [PMID 20516211]; CBFB [PMID 17158955]; CCN1 [PMID 20164845]; CCND1 [PMID 7559524, 8134134, 9710644, 9878062, 10201372, 10318916 and 16 more]; CDK1 [PMID 15039780, 20852630]; CDKN1B [PMID 19959471]; CSF2 [PMID 7891702, 8240350, 8289796]; CXCL8 [PMID 7510691, 16197369, 16809637, 16846747]; DMTF1 [PMID 15601844]; EDN1 [PMID 1918021, 7623817, 11278891]; ESR1 [PMID 18247370]; ETS1 [PMID 1614856]; FABP4 [PMID 20145251]; FOSL1 [PMID 9155033, 17082637]; FOSL2 [PMID 7862446, 9155033]; GJA1 [PMID 12064606, 15618352]; IL2 [PMID 1737937, 1740658, 8397339, 9545284, 10671476, 10878360 and 6 more]; IL5 [PMID 7648395, 9195954, 12452838, 15826950, 16373364]; MMP1 [PMID 2169351, 2169352, 2169353, 8366145, 8754832, 8837781 and 5 more]; MT2A [PMID 3006253, 3027570, 3034433, 3866241]; NPPA [PMID 9710591]; NR3C1 [PMID 9657066]; NTS [PMID 7476995]; PENK [PMID 1719551, 2512642]; PLAU [PMID 7624151, 9409785, 9671463, 10454570, 16474180, 18535250 and 1 more]; PTEN [PMID 16676006]; TCF7L2 [PMID 19521338]; TGFB1 [PMID 2108318, 20141610].
FOS controls expression of TH [PMID 7909583, 9038229]; TIMP1 [PMID 1420363, 8557686, 8559663]; TP53 [PMID 10072388, 11136975].
FOSB controls expression of MMP1 [PMID 15828020]; MMP9 [PMID 10022836, 18976709]; TH [PMID 7909583].
GATA2 controls expression of EDN1 [PMID 1918021, 7623817, 11278891].
HIF1A controls expression of AGT [PMID 19211927, 28973481].
JUN controls expression of ACTA1 [PMID 1460048]; BCL2L11 [PMID 20516211]; CCL2 [PMID 10918580, 18443042]; CCN1 [PMID 20164845]; CCND1 [PMID 7559524, 8134134, 9710644, 9878062, 10201372, 10318916 and 20 more]; CDK1 [PMID 15039780, 20852630]; CDKN1B [PMID 19959471]; CXCL8 [PMID 7510691, 15256456, 16197369, 16809637, 16846747]; DMTF1 [PMID 15601844]; DUSP1 [PMID 17699753, 19585511, 20702711]; EDN1 [PMID 1918021, 7623817, 11278891]; EGR1 [PMID 18281687]; ESR1 [PMID 18247370]; ETS1 [PMID 1614856]; FABP4 [PMID 20145251]; FOSL1 [PMID 9155033, 12773579, 17082637, 18435914]; FOSL2 [PMID 7862446, 9155033]; FOS [PMID 2115122, 2122257, 2498806, 2839774]; GJA1 [PMID 10421804, 12064606, 15618352]; HLA-A [PMID 8344255]; IFNG [PMID 7759501, 8623163, 8943243, 9558063, 11786644, 11801649 and 4 more]; IL10 [PMID 15699140]; IL2 [PMID 1737937, 1740658, 8397339, 9545284, 10671476, 10878360 and 6 more]; IL5 [PMID 7648395, 9195954, 12452838, 15826950, 16373364]; MMP1 [PMID 2169351, 2169352, 2169353, 8366145, 8754832, 8837781 and 6 more]; MT2A [PMID 3006253, 3027570, 3034433, 3866241]; MYB [PMID 1527086]; MYC [PMID 7477410, 11389443, 11847100, 14523011, 16076903, 18347071 and 1 more]; NR3C1 [PMID 9657066]; NTS [PMID 7476995].
JUN controls expression of PENK [PMID 1719551, 2512642]; PLAU [PMID 1923525, 7624151, 9409785, 9671463, 10454570, 15558021 and 4 more]; PTEN [PMID 16676006, 17346688]; TCF7L2 [PMID 19521338]; TGFB1 [PMID 2108318, 20141610]; TH [PMID 7909583, 9038229]; TIMP1 [PMID 1420363, 8557686, 8559663]; TP53 [PMID 10072388, 11136975].
JUNB controls expression of CBFB [PMID 17158955]; CDKN2A [PMID 10856241, 15688012]; COL1A2 [PMID 19561194, 19995753, 20837772]; CSF2 [PMID 8289796]; DMP1 [PMID 15308641]; DMTF1 [PMID 15601844]; IL10 [PMID 15699140]; IL4 [PMID 9889198]; IL6 [PMID 19918056]; MMP9 [PMID 10022836, 18976709].
JUND controls expression of AGT [PMID 19211927]; MYB [PMID 1527086]; MYC [PMID 1630819, 3045126, 3677090, 7477410, 9671459, 9727977 and 22 more]; NPPA [PMID 9710591]; PENK [PMID 1719551]; PLAU [PMID 9409785]; TIMP1 [PMID 11337499].
MAFG controls expression of MMP1 [PMID 15828020].
NR3C1 controls expression of MMP1 [PMID 2169351, 2169352, 2169353, 15489293, 18535250]; NTS [PMID 7476995]; PLAU [PMID 9671463, 18535250].
RNF187 controls expression of CCND1 [PMID 9878062, 20852630]; CDK1, PLAU [PMID 20852630].
SP1 controls expression of MT2A [PMID 3006253, 3027570, 3034433, 3866241].
TRIP6 controls expression of MMP1 [PMID 2169351, 2169352, 15489293, 18535250]; PLAU [PMID 9671463, 18535250].
Found in complexes with one another: CTNNB1, FOS, JUN, TCF7L2 [PMID 7816143, 8628277, 9334186, 9443941, 9510247, 9732876 and 11 more].
Found in complexes with one another: EP300, FOS, JUN, JUNB.
Found in complexes with one another: ATF2, JUN, JUND [PMID 14681455, 20102225, 23661758, 28186491, 31799611].
Found in complexes with one another: FOSB, JUN, JUNB [PMID 11094261].
Found in complexes with one another: FOSL1, JUN, JUNB [PMID 11094261].
Found in complexes with one another: FOSL2, JUN, JUNB [PMID 11094261].
Found in complexes with one another: FOS, JUN, NR3C1, TRIP6.
Found in complexes with one another: BAG1, FOS, JUN.
Found in complexes with one another: COPS5, FOS, JUN.
Found in complexes with one another: CRTC1, FOS, JUN.
Found in complexes with one another: ESR1, FOS, JUN [PMID 11477071].
Found in complexes with one another: FOS, GATA2, JUN.
Found in complexes with one another: FOS, JUN, NFATC1.
Found in complexes with one another: FOS, JUN, NFATC2 [PMID 9510247, 12370307, 14668816, 14681455].
Found in complexes with one another: FOS, JUN, NFATC3.
Found in complexes with one another: FOS, JUN, RNF187.
Found in complexes with one another: ATF3, JUN [PMID 1406655, 14681455, 23661758, 27751807, 28186491, 32922364].
Found in complexes with one another: CREB1, JUN.
Found in complexes with one another: FOS, JUND.
Found in complexes with one another: ATF2, JUNB [PMID 14681455, 20102225, 23661758, 28186491, 31799611].
Found in complexes with one another: FOSB, JUND [PMID 10942775].
Found in complexes with one another: FOSL1, JUND.
Found in complexes with one another: FOSL2, JUND.
Found in complexes with one another: FOSB, MAFG.

Genes (69): ACTA1, AGT, ATF2, ATF3, BAG1, BCL2L11, CBFB, CCL2, CCN1, CCND1, CDK1, CDKN1B, CDKN2A, COL1A2, COPS5, CREB1, CRTC1, CSF2, CTNNB1, CXCL8, DMP1, DMTF1, DUSP1, EDN1, EGR1, EP300, ESR1, ETS1, FABP4, FOS, FOSB, FOSL1, FOSL2, GATA2, GJA1, HIF1A, HLA-A, IFNG, IL10, IL2, IL4, IL5, IL6, JUN, JUNB, JUND, MAFG, MMP1, MMP9, MT2A, MYB, MYC, NFATC1, NFATC2, NFATC3, NPPA, NR3C1, NTS, PENK, PLAU, PTEN, RNF187, SP1, TCF7L2, TGFB1, TH, TIMP1, TP53, TRIP6
Small molecules (1): cortisol